Reaction: diphosphate + AMP + Phosphatidylglycerol (ditetradecanoyl, n-C14:0) = tetradecanoate + 2-tetradecanoyl-sn-glycero-3-phospho-(1'-sn-glycerol) + ATP
Mass and charge balanced.
Compounds:
- diphosphate (MNXM11; chebi:33019), HO7P2, charge -3, SMILES [H]OP(=O)([O-])OP(=O)([O-])[O-]
- AMP (MNXM728294; chebi:456215), C10H12N5O7P, charge -2, SMILES NC1=NC=NC2=C1N=CN2[C@@H]1O[C@H](COP(=O)([O-])[O-])[C@@H](O)[C@H]1O
- Phosphatidylglycerol (ditetradecanoyl, n-C14:0) (MNXM737417; biggM:pg140), C34H66O10P, charge -1, SMILES CCCCCCCCCCCCCC(=O)OCC(COP(=O)([O-])OCC(O)CO)OC(=O)CCCCCCCCCCCCC
- tetradecanoate (MNXM314; chebi:30807), C14H27O2, charge -1, SMILES CCCCCCCCCCCCCC(=O)[O-]
- 2-tetradecanoyl-sn-glycero-3-phospho-(1'-sn-glycerol) (MNXM34739; slm:000046424), C20H40O9P, charge -1, SMILES CCCCCCCCCCCCCC(=O)O[C@H](CO)COP(=O)([O-])OC[C@@H](O)CO
- ATP (MNXM3; chebi:30616), C10H12N5O13P3, charge -4, SMILES NC1=NC=NC2=C1N=CN2[C@@H]1O[C@H](COP(=O)([O-])OP(=O)([O-])OP(=O)([O-])[O-])[C@@H](O)[C@H]1O

The same reaction in each source database:
- BiGG: AMP C10H12N5O7P + Phosphatidylglycerol (ditetradecanoyl, n-C14:0) + Diphosphate = 2-Acyl-sn-glycero-3-phosphoglycerol (n-C14:0) + ATP C10H12N5O13P3 + Tetradecanoate (n-C14:0)

Names: 2-acyl-glycerophospho-glycerol acyltransferase (n-C14:0)

Source identifiers: BiGG 2AGPGAT140
MetaNetX MNXR94772
